MNXR130768: glucuronosyltransferase

Reaction: UDP + Codeine beta-D-glucuronide = UDP-alpha-D-glucuronate + codeine
Not balanced or not checked.
Compounds:
- UDP (MNXM1102128; chebi:58223), C9H11N2O12P2, charge -3, SMILES O=C1C=CN([C@@H]2O[C@H](COP(=O)([O-])OP(=O)([O-])[O-])[C@@H](O)[C@H]2O)C(=O)N1
- Codeine beta-D-glucuronide (MNXM167463; sabiorkM:26954)
- UDP-alpha-D-glucuronate (MNXM1104890; chebi:58052), C15H19N2O18P2, charge -3, SMILES O=C1C=CN([C@@H]2O[C@H](COP(=O)([O-])OP(=O)([O-])O[C@H]3O[C@H](C(=O)[O-])[C@@H](O)[C@H](O)[C@H]3O)[C@@H](O)[C@H]2O)C(=O)N1
- codeine (MNXM729654; chebi:57871), C18H22NO3, charge 1, SMILES COC1=CC=C2C[C@@H]3[C@@H]4C=C[C@H](O)[C@@H]5OC1=C2[C@]45CC[NH+]3C
EC numbers: 2.4.1.17 (glucuronosyltransferase)

The same reaction in each source database:
- SABIO-RK 11755: UDPglucuronate + Codeine = UDP + Codeine beta-D-glucuronide
